Regulated entity: CYGB
Type: protein
Organism: Homo sapiens
Identifier: Q8WWM9
Protein name: Cytoglobin

Curated causal relations that act on it:
1. SKP2 (S-phase kinase-associated protein 2) destabilizes CYGB by binding.
  Evidence (PMID 28948618; Homo sapiens, HEK-293 cell): Skp2 induces ubiquitin-dependent degradation of Cygb. To this end, we performed an in vivo ubiquitination assay in HEK293T cells by transfecting relevant plasmids as indicated. The V5-Skp2DN was generated by deleting the N-terminal residues from 1 to 153 containing the F-box domain, which is involved in recruiting Skp2 to the SCF complex.
2. Cullin 1-RBX1-Skp1 (complex: RBX1, SKP1, CUL1) destabilizes CYGB by polyubiquitination.
  Evidence (PMID 28948618; Homo sapiens, HEK-293 cell): Skp2 induces ubiquitin-dependent degradation of Cygb. To this end, we performed an in vivo ubiquitination assay in HEK293T cells by transfecting relevant plasmids as indicated. The V5-Skp2DN was generated by deleting the N-terminal residues from 1 to 153 containing the F-box domain, which is involved in recruiting Skp2 to the SCF complex.